Automatic matches of the figure's words to Homo sapiens gene names (unchecked): PRKAR2B, CAMK2B, PRKAR2A, PRKACB, PRKACA, NMUR1, PRKAR1B, PRKAR1A, PRKACG

Caption: Modulation of L-type channels by drugs, toxins, and signaling pathways. (Pathway 1) The major pharmacologically relevant classes of LTCC active drugs are shown. DHPs (prototype nifedipine) are the most selective LTCC blockers. Verapamil and diltiazem also block non- LTCCs at higher concentrations (; ). Tetrandrine is a bis-benzylisoquinoline alkaloid. It was isolated from the Chinese medicinal herb Stephania tetrandra used in China to treat hypertension and angina (). In addition to LTCCs, it also blocks non–L-type current components (). Note that the apparent potency of classic L-type channel blockers strongly depends on membrane potential and/or stimulation frequency and action potential length. (Pathway 2) L-type channels are modulated by a variety of different signaling pathways either through membrane-delimited actions of activated G proteins (pathway 2a) or enzymes activated by GPCR (pathway 2b) or receptor tyrosine kinase (RTK) (pathway 2c) signaling (for details, see text). The FS2 structure (very similar to calciseptine) was drawn according to PDB ID 1TFS (chain trace, disulfide bonds not shown).
Paper: The Physiology, Pathology, and Pharmacology of Voltage-Gated Calcium Channels and Their Future Therapeutic Potential. Gerald W. Zamponi, et al. Pharmacol Rev. 2015 Oct;67(4):821-870. PMC4630564, F3
Pathway figure: Modulation of L-type channels by drugs, toxins, and signaling pathways
